Schematic representation of the molecular mechanisms by which resveratrol induces the pro-apoptotic effects of ER stress responses and represses the cell survival signals (XBP1s signaling) in MM
Resveratrol triggers the pro-apoptotic endoplasmic reticulum stress response and represses the pro-survival XBP1 signaling in human multiple myeloma cells. Feng-Ming Wang, et al. Exp Hematol. ;39(10):999-1006. PMC3261654, F4

Schematic representation of the molecular mechanisms by which resveratrol induces the pro-apoptotic effects of ER stress responses and represses the cell survival signals (XBP1s signaling) in MM. Resveratrol increases ER stress and the 3 main pathway branches PERK, ATF6, and IRE1α. This results in activation of cell death signals via IRE1α activation of JNK and PERK and ATF6 activation of CHOP. While activation of IRE1α also results in increased XBP1s, resveratrol specifically inhibits the transcriptional activity of XBP1s, which leads to impairment of the cell survival functions and promotes cell death.

Automatic matches of the figure's words to Homo sapiens gene names (unchecked): DDIT3, MAPK10, MAPK9, MAPK8, XBP1
